RHOT2: innate immunity interactions
Curated in InnateDB. Organism: Homo sapiens.

RNF2 (RING1B) physically associates with RHOT2 (physical association). coimmunoprecipitation, epithelial cell, prostate gland, PMID 24457600